Reaction: 1,2,4-Trichlorobenzene <=> 1,4-Dichlorobenzene
KEGG reaction R06849

## Equation
1,2,4-Trichlorobenzene <=> 1,4-Dichlorobenzene

## Compounds
1,2,4-Trichlorobenzene (C06594, C6H3Cl3)
1,4-Dichlorobenzene (C07092, C6H4Cl2)

## Substrate-product pairs
1,2,4-Trichlorobenzene / 1,4-Dichlorobenzene (RC00949)

## Pathways
Chlorocyclohexane and chlorobenzene degradation (map00361)
Microbial metabolism in diverse environments (map01120)

## Comment
unclear reaction
